Reaction: (2E,6E,10E)-geranylgeranyl diphosphate (MNXM728266) [side 1] = (2E,6E,10E)-geranylgeranyl diphosphate (MNXM728266) [side 2]
Mass and charge balanced. Transport between compartments.

The same reaction in each source database:
- BiGG: Geranylgeranyl diphosphate C20H33O7P2 [u] = Geranylgeranyl diphosphate C20H33O7P2 [chloroplast]
- ModelSEED: Geranylgeranyl diphosphate [inside] = Geranylgeranyl diphosphate [outside]

Names: Geranylgeranyl diphosphate transport via diffusion, thylakoid lumen; TR_met845_c_m; TR_met845_c_p

Source identifiers: BiGG GGDPtu, ModelSEED rxn32719, ModelSEED rxn32721
MetaNetX MNXR100112
